# SO4326 regulon

Organism: Shewanella piezotolerans WP3
Source: RegPrecise 3
Regulator type: Transcription factor
Regulation mode: repressor
Size: 3 genes in 1 operons
Method: comparative genomics reconstruction; positions are relative to the first gene's start codon

Regulated operons:
Operon swp_0380-vexB-vexA
  Site: ATGAATGAACGTTCATTCAT at -107 (score 7.6)
  swp_0380: transcriptional regulator, TetR family
  vexB (swp_0379): Probable Co/Zn/Cd efflux system membrane fusion protein
  vexA (swp_0378): Cation/multidrug efflux pump

Biological process: Multidrug resistance
Regulator family: TetR
Regulator locus tag: swp_0380
Regulog: SO4326 - Shewanellaceae
